Pathway figure: General mechanisms of resistance to trastuzumab: presence of upregulation of HER2 downstream signaling pathways
Paper: Resistance to Trastuzumab in Breast Cancer. Paula R. Pohlmann, et al. Clin Cancer Res. ;15(24):7479-7491. PMC3471537, Fig. 4

Caption: General mechanisms of resistance to trastuzumab: presence of upregulation of HER2 downstream signaling pathways. PTEN is a tumor suppressor. Trastuzumab binding stabilizes and activates PTEN and consequently down-regulates the PI3K/Akt signaling pathway (). When PTEN function is lost, PI3K remains constitutively active regardless of binding of trastuzumab to HER2. PTEN loss correlates with clinical unresponsiveness to trastuzumab treatment. Genomic aberrations in the PI3K pathway are a common event in a variety of cancer types (). Multiple components of this pathway are affected by germline or somatic mutation, amplification, rearrangement, methylation, overexpression, and aberrant splicing, but only in a few instances PIK3CA and PTEN mutations are seen simultaneously (). Genomic aberrations in the PI3K pathway produce constitutive activation of the pathway, which will signal downstream to the nucleus regardless of trastuzumab binding to HER2. This is the case with activating mutations of PIK3R1 and PIK3CA, encoding genes for PI3K p85α and p110α, respectively. Increased Akt kinase activity and PDPK1 overexpression have also been implicated with trastuzumab resistance.
